MNXR97127: Diacylglycerol phosphate kinase (homo sapiens, C18:2,C18:1)

Reaction: Diacylglycerol (homo sapiens, C18:2, C18:1) (MNXM146269) + ATP (MNXM3) = Phosphatidic acid (homo sapiens, C18:2, C18:1) (MNXM147274) + ADP (MNXM40333)
Not balanced or not checked.
Compounds:
- Diacylglycerol (homo sapiens, C18:2, C18:1) (MNXM146269; biggM:dag_hs_18_2_18_1)
- ATP (MNXM3; chebi:30616), C10H12N5O13P3, charge -4, SMILES NC1=NC=NC2=C1N=CN2[C@@H]1O[C@H](COP(=O)([O-])OP(=O)([O-])OP(=O)([O-])[O-])[C@@H](O)[C@H]1O
- Phosphatidic acid (homo sapiens, C18:2, C18:1) (MNXM147274; biggM:pa_hs_18_2_18_1)
- ADP (MNXM40333; chebi:456216), C10H12N5O10P2, charge -3, SMILES NC1=NC=NC2=C1N=CN2[C@@H]1O[C@H](COP(=O)([O-])OP(=O)([O-])[O-])[C@@H](O)[C@H]1O

The same reaction in each source database:
- BiGG DAGK_hs_18_2_18_1 (Diacylglycerol phosphate kinase (homo sapiens, C18:2,C18:1)): ADP C10H12N5O10P2 + H+ + Phosphatidic acid (homo sapiens, C18:2, C18:1) = ATP C10H12N5O13P3 + Diacylglycerol (homo sapiens, C18:2, C18:1)
